IFNB1 (Homo sapiens): relations recorded in Comparative Toxicogenomics Database
Pathway Commons computed the links between genes from records about chemicals. Many just mean that two genes share a chemical or a treatment in the cited papers.

IFNB1 catalyses a step that follows the step catalysed by CRH [PMID 2831029, 8888355, 20570051, 23507702]; CYP11B1 [PMID 16054388, 19900470, 22172629, 23507702]; HSD11B1 [PMID 15877012, 16054388, 16751407, 22178014, 23264615, 23507702 and 1 more]; IL1B [PMID 12548226, 23507702]; NR3C1 [PMID 17716631, 23507702]; NR3C2 [PMID 16566900, 23507702]; OXT [PMID 16554389, 23507702]; POMC [PMID 2831029, 9881897, 16551645, 21332028, 21396343, 21466837 and 1 more]; TBX19 [PMID 16390921, 23507702].
IFNB1 catalyses a step that precedes the step catalysed by IL1B [PMID 16826196].
IFNB1 changes the state of ATP5PF [PMID 15949477, 16826196]; BCL2 [PMID 16826196, 17136320]; BID [PMID 16826196, 19464277, 23660334]; CASP3 [PMID 16826196, 19464277, 23660334, 26884717]; CASP9 [PMID 16826196]; IL2 [PMID 16826196, 22429591]; MMP2 [PMID 11929863, 16826196, 17561096]; PARP1 [PMID 16826196, 24100277]; PRNP [PMID 16826196, 19697239]; PTK2 [PMID 16124896, 16826196, 17888894, 18608205, 19464277, 22440610 and 3 more]; SPTAN1 [PMID 16826196]; STAT1 [PMID 7510216, 8232552, 10982844, 16214811, 17351669, 32953130]; STAT4; TP53 [PMID 16826196, 17136320, 22886373].
IFNB1 controls consumption of ethanol [PMID 16826196].
IFNB1 controls expression of ATP5IF1 [PMID 16826196]; COX4I1 [PMID 16826196]; CXCL10; CXCL11; EIF2AK2; IFNAR1; IFNAR2; IL10; IRF1 [PMID 18322232]; IRF9; NDUFA13 [PMID 16826196]; NDUFA9 [PMID 16826196]; NDUFB6 [PMID 16826196]; NDUFS3 [PMID 16826196]; NDUFS5 [PMID 16826196]; SP100; STAT1; STAT2; TLR3; TXNRD1 [PMID 10771088]; TYMP; UQCRFS1 [PMID 16826196].
IFNB1 controls production of reactive oxygen species [PMID 16826196].
IFNB1 has its expression controlled by ATF3 [PMID 24600036]; CD14 [PMID 32796029]; IRF3 [PMID 11244049, 20627800, 26861016]; IRF7 [PMID 14729983, 31154625]; MYD88 [PMID 32796029]; TBK1 [PMID 26861016]; TLR3 [PMID 18779317]; TP53 [PMID 18779317].
IFNB1 has its state changed by AQP7 [PMID 11972053, 32406909]; AQP9 [PMID 11972053, 19341753, 32406909]; AS3MT [PMID 28537708, 32406909]; CTSL [PMID 23968587, 32406909]; CYP2A6 [PMID 31154625]; GSTO1 [PMID 16930657, 32406909]; IRF7 [PMID 31154625]; PNP [PMID 12928150, 19248796, 32406909]; SLCO1B1 [PMID 16479312, 32406909].
IFNB1 is affected by 5-aza-2'-deoxycytidine [PMID 17653094]; Delta(9)-tetrahydrocannabinol [PMID 32244040]; Mitotane [PMID 23507702]; N-methyl-4-phenylpyridinium [PMID 25234470]; Nicotine [PMID 31154625]; Resveratrol [PMID 23224687, 23557933]; S-(1,2-dichlorovinyl)-L-cysteine [PMID 35811015]; Silver [PMID 24462830]; acetaldehyde [PMID 15885616]; actinomycin D [PMID 15937643]; all-trans-retinoic acid [PMID 33167477]; allopurinol [PMID 18322232]; apocynin [PMID 18322232]; aripiprazole [PMID 31476115]; arsenite(3-) [PMID 32406909]; cannabidiol [PMID 32244040]; chlorpromazine [PMID 32796029]; curcumin [PMID 17979888]; divanadium pentaoxide [PMID 18322232]; hydrogen peroxide [PMID 18322232]; hydroxychloroquine [PMID 25321315]; lipopolysaccharide [PMID 14644621, 15907790, 16291660, 17920563, 18177342, 18323514 and 16 more]; microcystin-LR [PMID 36435412]; nickel sulfate [PMID 20525893]; ozone [PMID 31476115].
IFNB1 is affected by poly(I:C) [PMID 16116226, 16399790, 17669408, 18323514, 18779317, 19426678 and 14 more]; ruxolitinib [PMID 28365849]; temozolomide [PMID 31758290]; wortmannin [PMID 16399790].
IFNB1 is in a complex with G3BP1.